Slc27a3, solute carrier family 27 (fatty acid transporter), member 3 (Rattus norvegicus)

Lipid-related gene in the LIPID MAPS Proteome Database (LMP013128). Gene ID 295219. UniProt D3ZJA9.

Alternate names: long-chain fatty acid transport protein 3;
Map Location: 2q34
GO function: fatty-acyl-CoA synthase activity (IEA)
GO component: membrane (IEA); mitochondrion (IEA)
Domains: AMP-binding enzyme C-terminal domain; AMP-binding, conserved site; AMP-dependent synthetase/ligase